ARR3: pathway-derived functional interactions
Reactome functional interaction network. Organism: Homo sapiens.

ARR3 acts on [activation] CXCL12, CXCR4.
ARR3 inhibits (-) [inhibition] GSK3B.
ARR3 inhibits (-) and is acted on by [catalysis, inhibition] CSNK1A1, CSNK1D, CSNK1E, CSNK1G2, CSNK1G3.
ARR3 is acted on by [activation, same reaction] DNM1.
ARR3 is acted on by [expression control] RARG.
ARR3 is functionally linked, without direction, to [same complex, shared input] CSNK2A2, CSNK2A3, RAB11A, TBXA2R.
ARR3 is functionally linked, without direction, to [same reaction] HGS.
ARR3 is inhibited by (-) [inhibition] GNA11, GNA14, GNA15, GNAQ, NHERF1, RAC1.